Bromobenzoates
Rattus norvegicus, Comparative Toxicogenomics Database, MeSH D001970

Interactions in context:
- UGT2B1 protein results in increased glucuronidation of Bromobenzoates (PMID 8302279)
